SLC53 Phosphate carriers
Class: transporter

Members:
1. xenotropic and polytropic retrovirus receptor 1: XPR1 (xenotropic and polytropic retrovirus receptor 1)